JAK1 mutation
KEGG variant 3716v1, Homo sapiens
Type: Gain of function
Gene: JAK1  tyrosine-protein kinase JAK1 isoform 1

Variations
- mutations; OmimVar: 147795

Networks
- JAK-STAT signaling (nt06518)

Diseases
- Autoinflammation, immune dysregulation, and eosinophilia (H02537)

References
- Luo Y et al. JAK-STAT signaling in human disease: From genetic syndromes to clinical inhibition. J Allergy Clin Immunol 148:911-925 (2021) doi:10.1016/j.jaci.2021.08.004
- Del Bel KL et al. JAK1 gain-of-function causes an autosomal dominant immune dysregulatory and hypereosinophilic syndrome. J Allergy Clin Immunol 139:2016-2020.e5 (2017) doi:10.1016/j.jaci.2016.12.957
